# MOV10
Type: protein
Organism: Homo sapiens
Identifier: Q9HCE1
Protein name: RNA helicase MOV-10

Curated causal relations that act on it:
- Interferon-type-I (protein family: IFNA1, IFNA2, IFNA10, IFNA7, IFNA21, IFNA5, IFNA14, IFNA17, IFNB1, IFNW1, IFNA6, IFNA4, IFNA16, IFNA8, IFNK) increases the expression of MOV10 by transcriptional regulation (indirect).
  Evidence (PMID 32496609; Homo sapiens): Mov10 is a processing body (P-body) protein and an interferon-stimulated gene that can affect replication of retroviruses, hepatitis B virus, and hepatitis C virus (HCV).